Pathway figure: Biosynthesis pathway of 5-HTP catalyzed by TPH using BH4 as a cofactor
Paper: Advances in the Microbial Synthesis of 5-Hydroxytryptophan. Xin-Xin Liu, et al. Front Bioeng Biotechnol. 2021;9:624503. PMC7901931, F2

Caption: The biosynthesis pathway of 5-HTP catalyzed by TPH using BH4 as a cofactor. The blue line represents the BH4synthesis pathway. The black line represents BH4 regeneration pathway.
